Organism: Salmonella choleraesuis (strain SC-B67)

Sub-pathway: S-methyl-5-thio-alpha-D-ribose 1-phosphate from S-methyl-5'-thioadenosine (hydrolase route)
Step 1 of 2: 5'-methylthioadenosine/S-adenosylhomocysteine nucleosidase, gene mtnN (SCH_0207), UniProt Q57T48, EC 3.2.2.9
  S-adenosyl-L-homocysteine + H2O = S-(5-deoxy-D-ribos-5-yl)-L-homocysteine + adenine [RHEA:17805]
  S-methyl-5'-thioadenosine + H2O = 5-(methylsulfanyl)-D-ribose + adenine [RHEA:13617]
  5'-deoxyadenosine + H2O => 5-deoxy-D-ribose + adenine [RHEA:29859]
  Evidence for the pathway: by sequence model

Pathway: L-methionine biosynthesis via salvage pathway (amino-acid biosynthesis) in Salmonella choleraesuis (strain SC-B67).
